RHEA:12336: carboxymethyloxysuccinate lyase

Enzyme classification: EC 4.2.99.12, carboxymethyloxysuccinate lyase
Equation: carboxymethoxysuccinate = glycolate + fumarate
Left side:
- carboxymethoxysuccinate [2-(carboxylatomethoxy)succinate(3−)]: CHEBI:57992; formula C6H5O7, charge -3; SMILES O=C([O-])COC(CC(=O)[O-])C(=O)[O-]
Right side:
- glycolate: CHEBI:29805; formula C2H3O3, charge -1; SMILES O=C([O-])CO
- fumarate [fumarate(2−)]: CHEBI:29806; formula C4H2O4, charge -2; SMILES O=C([O-])/C=C/C(=O)[O-]
Reaction SMILES (left to right): O=C([O-])COC(CC(=O)[O-])C(=O)[O-]>>O=C([O-])CO.O=C([O-])/C=C/C(=O)[O-]
Status: approved, chemically balanced.
Gene Ontology function: GO:0047772 carboxymethyloxysuccinate lyase activity
Cross-references: MetaCyc CARBOXYMETHYLOXYSUCCINATE-LYASE-RXN; KEGG R01336

Literature: PMID:4831330
